Platr25 Platr28 PMID:26048247
GO-CAM causal activity model. Organism: Mus musculus.
Gene products: Firre, MGI:3651341, Platr1, Platr10, Platr11, Platr13, Platr14, Platr15, Platr16, Platr19, Platr2, Platr20, Platr21, Platr22, Platr23, Platr25, Platr27, Platr28, Platr29, Platr3, Platr30, Platr31, Platr32, Platr5, Platr6, Platr9, Smim40, Tug1

Activities:
1. activity of Firre [direct assay: PMID 26048247]
   occurs in: nucleus [PMID 26048247]
   is causally upstream of or within gene expression [mutant phenotype: PMID 26048247]

2. activity of Platr14 [direct assay: PMID 26048247]
   occurs in: nucleus [PMID 26048247]
   is causally upstream of or within gene expression [mutant phenotype: PMID 26048247]

3. activity of Tug1 [direct assay: PMID 26048247]
   occurs in: nucleus [PMID 26048247]

4. activity of Platr2 [direct assay: PMID 26048247]
   occurs in: nucleus [PMID 26048247]

5. activity of Platr15 [direct assay: PMID 26048247]
   occurs in: nucleus [PMID 26048247]

6. activity of Platr19 [direct assay: PMID 26048247]
   occurs in: nucleus [PMID 26048247]

7. activity of Platr20 [direct assay: PMID 26048247]
   occurs in: nucleus [PMID 26048247]

8. activity of Platr25 [direct assay: PMID 26048247]
   occurs in: nucleus [PMID 26048247]

9. activity of Platr28 [direct assay: PMID 26048247]
   occurs in: nucleus [PMID 26048247]

10. activity of Platr29 [direct assay: PMID 26048247]
   occurs in: nucleus [PMID 26048247]

11. activity of Platr3 [direct assay: PMID 26048247]
   occurs in: nucleus [PMID 26048247]

12. activity of MGI:3651341 [direct assay: PMID 26048247]
   occurs in: nucleus [PMID 26048247]

13. activity of Platr13 [direct assay: PMID 26048247]
   occurs in: nucleus [PMID 26048247]

14. activity of Platr16 [direct assay: PMID 26048247]
   occurs in: nucleus [PMID 26048247]

15. activity of Platr6 [direct assay: PMID 26048247]
   occurs in: nucleus [PMID 26048247]

16. activity of Platr32 [direct assay: PMID 26048247]
   occurs in: nucleus [PMID 26048247]

17. activity of Platr22 [direct assay: PMID 26048247]
   occurs in: nucleus [PMID 26048247]

18. activity of Platr30 [direct assay: PMID 26048247]
   occurs in: nucleus [PMID 26048247]

19. activity of Platr23 [direct assay: PMID 26048247]
   occurs in: nucleus [PMID 26048247]

20. activity of Platr31 [direct assay: PMID 26048247]
   occurs in: nucleus [PMID 26048247]

21. activity of Platr11 [direct assay: PMID 26048247]
   occurs in: nucleus [PMID 26048247]

22. activity of Platr1 [direct assay: PMID 26048247]
   occurs in: nucleus [PMID 26048247]

23. activity of Platr10 [direct assay: PMID 26048247]
   occurs in: nucleus [PMID 26048247]

24. activity of Platr9 [direct assay: PMID 26048247]
   occurs in: nucleus [PMID 26048247]

25. activity of Platr27 [direct assay: PMID 26048247]
   occurs in: nucleus [PMID 26048247]

26. activity of Platr21 [direct assay: PMID 26048247]
   occurs in: nucleus [PMID 26048247]

27. activity of Platr5 [direct assay: PMID 26048247]
   occurs in: nucleus [PMID 26048247]

28. activity of Smim40 [direct assay: PMID 26048247]
   occurs in: nucleus [PMID 26048247]